A biosynthetic gene cluster
Organism: fungal sp. ATCC 74256 (NCBI taxon 1729595)
Biosynthetic class: PKS
Locus: LC086931.1
Annotation: completeness unknown, quality questionable.

Genes, in cluster order
phiA (BBG28498.1; 2572 aa, + strand): putative polyketide synthase. predicted role: biosynthetic; domain order PKS_KS(Iterative-KS) - PKS_AT - PKS_DH - PKS_ER - PKS_KR - PKS_PP
phiB (BBG28499.1; 208 aa, - strand): putative hypothetical protein
phiC (BBG28500.1; 226 aa, + strand): putative hypothetical protein
phiD (BBG28501.1; 659 aa, + strand): putative transporter. predicted role: transport
phiE (BBG28502.1; 300 aa, - strand): putative methyltransferase
phiF (BBG28503.1; 301 aa, + strand): putative DUF1115 domain protein
phiG (BBG28504.1; 364 aa, + strand): putative hypothetical protein. predicted role: biosynthetic, additional; domains Abhydrolase_6
phiH (BBG28505.1; 281 aa, + strand): putative hypothetical protein
phiI (BBG28506.1; 504 aa, - strand): putative 2-methylcitrate dehydratase
phiJ (BBG28507.1; 457 aa, - strand): putative citrate synthase
phiK (BBG28508.1; 276 aa, + strand): putative methyltransferase
phiL (BBG28509.1; 423 aa, - strand): putative transporter. predicted role: transport
phiM (BBG28510.1; 208 aa, + strand): putative DUF341 family protein
phiN (BBG28511.1; 219 aa, - strand): putative hypothetical protein
phiO (BBG28512.1; 440 aa, + strand): putative transcription factor

References: PMID 26558485

This cluster makes phomoidride (MIBiG BGC0001913).

Compounds
phomoidride: C31H38O10, 570.2465 Da; SMILES C/C=C/CCCCC[C@@H]1C=C2[C@@]3(CC4=C([C@H]([C@H]1C[C@@H](C(=O)CC/C=C/C)O)[C@]2(OC3=O)O)C(=O)OC4=O)CC(=O)O; database ids pubchem:101090887